Pathway: lipoprotein biosynthesis (signal peptide cleavage)
Organism: Parasynechococcus marenigrum (strain WH8102)

Class: Protein modification

Member: Lipoprotein signal peptidase, gene lspA (SYNW1079), UniProt Q7U7A6, EC 3.4.23.36
  Release of signal peptides from bacterial membrane prolipoproteins. Hydrolyzes -Xaa-Yaa-Zaa-|-(S,diacylglyceryl)Cys-, in which Xaa is hydrophobic (preferably Leu), and Yaa (Ala or Ser) and Zaa (Gly or Ala) have small, neutral side chains.
  Location: Cell inner membrane; Multi-pass membrane protein
  Function: This protein specifically catalyzes the removal of signal peptides from prolipoproteins.
  Evidence for the pathway: by sequence model
